Pathway: tricarboxylic acid cycle
Organism: Mycolicibacterium paratuberculosis (strain ATCC BAA-968 / K-10) (Mycobacterium paratuberculosis)

Class: Carbohydrate metabolism

Sub-pathway: oxaloacetate from (S)-malate (quinone route)
Step 1 of 1: Probable malate:quinone oxidoreductase, gene mqo (MAP_2921c), UniProt Q73VU0, EC 1.1.5.4
  (S)-malate + a quinone = a quinol + oxaloacetate [RHEA:46012]
  Cofactors: FAD
  Evidence for the pathway: by sequence model

Sub-pathway: succinate from 2-oxoglutarate (transferase route)
Step 1 of 2: Multifunctional 2-oxoglutarate metabolism enzyme, gene kgd (MAP_2536), UniProt Q73WX4, EC 2.2.1.5, 4.1.1.71, 1.2.4.2, 2.3.1.61
  glyoxylate + 2-oxoglutarate + H(+) = 2-hydroxy-3-oxoadipate + CO2 [RHEA:14341]
  2-oxoglutarate + H(+) = succinate semialdehyde + CO2 [RHEA:10524]
  N(6)-[(R)-lipoyl]-L-lysyl-[protein] + 2-oxoglutarate + H(+) = N(6)-[(R)-S(8)-succinyldihydrolipoyl]-L-lysyl-[protein] + CO2 [RHEA:12188]
  N(6)-[(R)-dihydrolipoyl]-L-lysyl-[protein] + succinyl-CoA = N(6)-[(R)-S(8)-succinyldihydrolipoyl]-L-lysyl-[protein] + CoA [RHEA:15213]
  Cofactors: Mg(2+), thiamine diphosphate
  Regulation: Alpha-ketoglutarate dehydrogenase and decarboxylase activities are inhibited by unphosphorylated GarA, and allosterically activated by acetyl-CoA, the main substrate of the TCA cycle.
  Function: Shows three enzymatic activities that share a first common step, the attack of thiamine-PP on 2-oxoglutarate (alpha-ketoglutarate, KG), leading to the formation of an enamine-thiamine-PP intermediate upon decarboxylation. Thus, displays KGD activity, catalyzing the decarboxylation from five-carbon 2-oxoglutarate to four-carbon succinate semialdehyde (SSA). Also catalyzes C-C bond formation between the activated aldehyde formed after decarboxylation of alpha-ketoglutarate and the carbonyl of glyoxylate (GLX), to yield 2-hydroxy-3-oxoadipate (HOA), which spontaneously decarboxylates to form 5-hydroxylevulinate (HLA). And is also a component of the 2-oxoglutarate dehydrogenase (ODH) complex, that catalyzes the overall conversion of 2-oxoglutarate to succinyl-CoA and CO(2). The KG decarboxylase and KG dehydrogenase reactions provide two alternative, tightly regulated, pathways connecting the oxidative and reductive branches of the TCA cycle (By similarity).

Sub-pathway: succinyl-CoA from 2-oxoglutarate (dehydrogenase route)
Step 1 of 1: Multifunctional 2-oxoglutarate metabolism enzyme, gene kgd (MAP_2536), UniProt Q73WX4, EC 2.2.1.5, 4.1.1.71, 1.2.4.2, 2.3.1.61
  glyoxylate + 2-oxoglutarate + H(+) = 2-hydroxy-3-oxoadipate + CO2 [RHEA:14341]
  2-oxoglutarate + H(+) = succinate semialdehyde + CO2 [RHEA:10524]
  N(6)-[(R)-lipoyl]-L-lysyl-[protein] + 2-oxoglutarate + H(+) = N(6)-[(R)-S(8)-succinyldihydrolipoyl]-L-lysyl-[protein] + CO2 [RHEA:12188]
  N(6)-[(R)-dihydrolipoyl]-L-lysyl-[protein] + succinyl-CoA = N(6)-[(R)-S(8)-succinyldihydrolipoyl]-L-lysyl-[protein] + CoA [RHEA:15213]
  Cofactors: Mg(2+), thiamine diphosphate
  Regulation: Alpha-ketoglutarate dehydrogenase and decarboxylase activities are inhibited by unphosphorylated GarA, and allosterically activated by acetyl-CoA, the main substrate of the TCA cycle.
  Function: Shows three enzymatic activities that share a first common step, the attack of thiamine-PP on 2-oxoglutarate (alpha-ketoglutarate, KG), leading to the formation of an enamine-thiamine-PP intermediate upon decarboxylation. Thus, displays KGD activity, catalyzing the decarboxylation from five-carbon 2-oxoglutarate to four-carbon succinate semialdehyde (SSA). Also catalyzes C-C bond formation between the activated aldehyde formed after decarboxylation of alpha-ketoglutarate and the carbonyl of glyoxylate (GLX), to yield 2-hydroxy-3-oxoadipate (HOA), which spontaneously decarboxylates to form 5-hydroxylevulinate (HLA). And is also a component of the 2-oxoglutarate dehydrogenase (ODH) complex, that catalyzes the overall conversion of 2-oxoglutarate to succinyl-CoA and CO(2). The KG decarboxylase and KG dehydrogenase reactions provide two alternative, tightly regulated, pathways connecting the oxidative and reductive branches of the TCA cycle (By similarity).
